SAP1 (SGD:S000000849)
Organism: Saccharomyces cerevisiae S288C
Type: Gene Ontology causal activity model

Annotated activities:
- SAP1 has ATP hydrolysis activity [sequence alignment: PMID 8654588]
- SAP1 has no recorded biological process [no data found: GO_REF:0000015]
Other statements:
- SAP1 (located in cytoplasm) [high throughput direct assay: PMID 14562095]